Organism: Bacillus subtilis (strain 168)

Sub-pathway: S-adenosyl-L-methionine from L-methionine
Step 1 of 1: S-adenosylmethionine synthase, gene metK (BSU30550), UniProt P54419, EC 2.5.1.6
  L-methionine + ATP + H2O = S-adenosyl-L-methionine + phosphate + diphosphate [RHEA:21080]
  Cofactors: Mg(2+), K(+)
  Location: Cytoplasm
  Function: Catalyzes the formation of S-adenosylmethionine (AdoMet) from methionine and ATP. The overall synthetic reaction is composed of two sequential steps, AdoMet formation and the subsequent tripolyphosphate hydrolysis which occurs prior to release of AdoMet from the enzyme.
  Evidence for the pathway: by sequence model

Pathway: S-adenosyl-L-methionine biosynthesis (amino-acid biosynthesis) in Bacillus subtilis (strain 168).
